Insulin-like growth factor binding protein 5 (IGFBP5) functions as a tumor suppressor in human melanoma cells
Insulin-like growth factor binding protein 5 (IGFBP5) functions as a tumor suppressor in human melanoma cells. Junyun Wang, et al. Oncotarget. 2015 Aug 21;6(24):20636-20649. PMC4653031, F7

IGFBP5 represses the proliferative and metastatic capabilities of cancer cells by (1) inhibiting ERK1/2 and p38-MAPK activities through an IGF1R-dependent signaling pathway and (2) down-regulating the expression of HIF1α through the transcriptional inhibition of HIF1A gene expression, resulting in a decrease in VEGF and MMPs expression.

Automatic matches of the figure's words to Homo sapiens gene names (unchecked): IGFBP5, IGF1R, HIF1A
